Candidate Homo sapiens genes, from OCR of the figure and alias matching: SHH, USP9X, SUFU
Candidate Mus musculus genes, from OCR of the figure and alias matching: Shh, Usp9x, Sufu

Caption: Model of suppressor of fused (SUFU) regulation by the sonic Hedgehog (SHH)‒ubiquitin‐specific protease 9X (USP9X) axis via chaperone‐mediated autophagy (CMA) and the ubiquitin–proteasome pathway in sonic Hedgehog molecular subtype Medulloblastoma (SHH‐MB) progression
Paper: CMA‐mediated USP9X degradation promotes SHH medulloblastoma progression by facilitating SUFU ubiquitination. Binbin Gao, et al. Clin Transl Med. 2026 Mar;16(3). PMC12968324, F7
Pathway figure: CMA‐mediated USP9X degradation promotes SHH medulloblastoma progression by facilitating SUFU ubiquitination
